One subsystem of iECD_1391, a genome-scale metabolic model of Escherichia coli BL21(DE3): 8 reactions and 10 genes.

- Isocitrate => Glyoxylate + Succinate in the cytosol. Isocitrate lyase (EC 4.1.3.1), encoded by aceA [ECD_03887].
- Acetyl-CoA + Glyoxylate + H2O => Coenzyme A + H+ + L-Malate in the cytosol. Malate synthase (EC 2.3.3.9), encoded by aceB [ECD_03886] or glcB [ECD_02844].
- L-Malate + Nicotinamide adenine dinucleotide => CO2 + Nicotinamide adenine dinucleotide - reduced + Pyruvate in the cytosol. Malic enzyme (NAD) (EC 1.1.1.38, 1.1.1.39), encoded by sfcA [ECD_01437].
- L-Malate + Nicotinamide adenine dinucleotide phosphate => CO2 + Nicotinamide adenine dinucleotide phosphate - reduced + Pyruvate in the cytosol. Malic enzyme (NADP) (EC 1.1.1.40), encoded by maeB [ECD_02354].
- H2O + Diphosphate => H+ + 2 Phosphate in the cytosol. Inorganic diphosphatase (EC 3.6.1.1), encoded by surE [ECD_02594] or ppa [ECD_04095] or ppx [ECD_02394].
- H2O + Inorganic triphosphate => H+ + Phosphate + Diphosphate in the cytosol. Inorganic triphosphatase (EC 3.6.1.25), encoded by ppx [ECD_02394] or surE [ECD_02594].
- ATP + Oxaloacetate => ADP + CO2 + Phosphoenolpyruvate in the cytosol. Phosphoenolpyruvate carboxykinase (EC 4.1.1.49), encoded by pckA [ECD_03255].
- CO2 + H2O + Phosphoenolpyruvate => H+ + Oxaloacetate + Phosphate in the cytosol. Phosphoenolpyruvate carboxylase (EC 4.1.1.31), encoded by ppc [ECD_03841].

Genes: aceA, aceB, glcB, sfcA, maeB, pckA, surE, ppa, ppx, ppc

Subsystem: Anaplerotic Reactions